Pathway figure: A model for dTCTP function in growth control
Paper: To Cease or To Proliferate. Kwang-Wook Choi, et al. Cell Adh Migr. 2007 Jul-Sep;1(3):129-130. PMC2634012, Figure 1

Caption: A model for dTCTP function in growth control. dRheb GTPase stimulates Tor signaling, which in turn activates dS6K and CycE to regulate cell growth and proliferation, respectively. dRheb GTPase is inactivated by the GAP function of TSC1/2 complex. In contrast, dTCTP activates dRheb GTPases by promoting GDP-GTP exchange. dTCTP might have additional functions independent of the Tor pathway, such as inhibiting cell death. It remains to be determined if dTCTP regulates cell proliferation and cell survival in part through the Hippo signaling.
